Possible Homo sapiens genes, matched automatically to the figure's text: TLR4, MAVS, TRAF3, MYD88, IRAK2, TRAF6, IRF3, NLRP3, GSDMD
Possible Mus musculus genes, matched automatically to the figure's text: Tlr4, Mavs, Traf3, Myd88, Irak2, Traf6, Irf3, ci, Nlrp3, Il1, Gsdmd

Caption: DAMPs and immune signal transduction. The left a figure demonstrates that TLRs bind to ligands to form homo-/heterodimers, and after dimerization, their TIR domains recruit the adaptor protein TIRAP, which binds to the junction protein MyD88 and catalyzes the kinase of IPAKs, activates TRAF6, which activates the IKK complex and activates NF-κB, which enters the nucleus and induces the up-regulation of transcription, and promotes the transcription of pro-inflammatory cytokine (e.g., TNF-α, IL-1β, IL-6) transcription. Meanwhile, TRAF6 also catalyzes MKKs, activates the JNK/p38 pathway, and induces AP-1 transcription, which in turn mediates RNA regulation.TLR3 and TLR4 activate the TRAF3-IRF3 axis through the TRIF-dependent pathway to induce type I interferon production. The right b panel shows the classical activation pathway of NLRP3 inflammasome: after sensing signals from mitochondrial ROS, ionic currents (K+ efflux, Ca2+ efflux), and lysosomal damage by the intracellular NLRP3 receptor, it assembles with ASC proteins to form an inflammasome that cleaves and activates caspase −1. Caspase −1, on the one hand, cleaves pro—IL—1β, on the other. Caspase-1, on the one hand, cleaves pro-IL-1β and pro-IL-18 as mature cytokines that mediate the inflammatory cascade; on the other hand, it cleaves GSDMD proteins to form N-GSDMD, which drives cellular pyroptosis and releases inflammatory contents to amplify the immune response
Paper: Damage-associated molecular patterns (DAMPs) in diseases: implications for therapy. Heya Lin, et al. Mol Biomed. 2025 Dec;6(NA). PMC12394712, F5
Pathway figure: DAMPs and immune signal transduction
